# mitochondrial pyruvate carrier 1 like
Class: transporter
Family: SLC54 Mitochondrial pyruvate carriers
Genes: human MPC1L; rat Mpc1l

Ligands:
1. Approved drug: entacapone (inhibitor, inhibition; pIC50 6.2; human; PMID 35278701)
2. Approved drug: nitrofurantoin (inhibitor, inhibition; pIC50 5.5; human; PMID 35278701)
3. UK-5099 (inhibitor, inhibition; pIC50 7.3; human; PMID 35278701)
4. lonidamine (inhibitor, inhibition; pIC50 5.3; human; PMID 35278701)
5. mitoglitazone (inhibitor, inhibition; pIC50 5.6; human; PMID 35278701)
6. zaprinast (inhibitor, inhibition; pIC50 6.5; human; PMID 35278701)